IL21R: pathway-derived functional interactions
Reactome functional interaction network. Organism: Homo sapiens.

- IL21R is acted on by [expression control, same complex, shared input] STAT3.
- IL21R is functionally linked, without direction, to [same complex, shared input] IL21, IL2RG, JAK3, STAT1, STAT4.
- IL21R is functionally linked, without direction, to [same complex] JAK1.